Iron-sulfur cluster biosynthesis in Escherichia coli O17:K52:H18 (strain UMN026 / ExPEC)

Class: Cofactor biosynthesis

Member: Cysteine desulfurase IscS, gene iscS (ECUMN_2850), UniProt B7N6B7, EC 2.8.1.7
  (sulfur carrier)-H + L-cysteine = (sulfur carrier)-SH + L-alanine [RHEA:43892]
  Cofactors: pyridoxal 5'-phosphate
  Location: Cytoplasm
  Function: Master enzyme that delivers sulfur to a number of partners involved in Fe-S cluster assembly, tRNA modification or cofactor biosynthesis. Catalyzes the removal of elemental sulfur and selenium atoms from cysteine and selenocysteine to produce alanine. Functions as a sulfur delivery protein for Fe-S cluster synthesis onto IscU, an Fe-S scaffold assembly protein, as well as other S acceptor proteins. Also functions as a selenium delivery protein in the pathway for the biosynthesis of selenophosphate.
  Evidence for the pathway: by sequence model
Member: Cysteine desulfuration protein SufE, gene sufE (ECUMN_1968), UniProt B7N515
  Location: Cytoplasm
  Function: Participates in cysteine desulfuration mediated by SufS. Cysteine desulfuration mobilizes sulfur from L-cysteine to yield L-alanine and constitutes an essential step in sulfur metabolism for biosynthesis of a variety of sulfur-containing biomolecules. Functions as a sulfur acceptor for SufS, by mediating the direct transfer of the sulfur atom from the S-sulfanylcysteine of SufS, an intermediate product of cysteine desulfuration process.
  Evidence for the pathway: by sequence model
Member: Cysteine desulfurase, gene sufS (ECUMN_1969), UniProt B7N516, EC 2.8.1.7, 4.4.1.16
  (sulfur carrier)-H + L-cysteine = (sulfur carrier)-SH + L-alanine [RHEA:43892]
  L-selenocysteine + AH2 = hydrogenselenide + L-alanine + A + H(+) [RHEA:11632]
  Cofactors: pyridoxal 5'-phosphate
  Location: Cytoplasm
  Evidence for the pathway: by sequence model
